A pathway in Homo sapiens.

Steps of the pathway:
- LMF1 -> Familial lipase maturation factor 1 deficiency (PMID 20301485)
- LMF1 stimulates LPL (catalysed by SEL1L; PMID 29100061)
- LPL -> Familial lipoprotein lipase deficiency (PMID 20301485)
- LPL modifies GPIHBP1 (PMID 29100061)
- GPIHBP1 -> Familial GPIHBP1 deficiency (PMID 20301485)
- GPIHBP1 -> LPL:GPIHBP1 complex (PMID 29100061)
- Familial hyperlipidemia -> Type I
- Type I -> Familial lipase maturation factor 1 deficiency
- Type I -> Familial lipoprotein lipase deficiency
- Type I -> Familial GPIHBP1 deficiency
- Type I -> Familial apolipoprotein C-II deficiency
- Type I -> Familial chylomicronemia due to inhibition of lipoprotein lipase activity
- APOC2 -> Familial apolipoprotein C-II deficiency (PMID 20301485)
- Chylomicron => Chylomicron remnant + HDL (catalysed by LPL:GPIHBP1 complex (itself stimulated by APOC2 (itself catalysed by APOA5); inhibited by (ANGPTL8, ANGPTL4, ANGPTL3)); PMID 32198194)
- Chylomicron remnant -> LRP1 (dashed line; Transport; PMID 32198194)
- Chylomicron remnant -> LDLR (dashed line; Transport; PMID 32198194)
- LRP1 -> (Cholesterol, Triglyceride, Phospholipid) (dashed line; Transport; PMID 22461740)
- LDLR -> (Cholesterol, Triglyceride, Phospholipid) (dashed line; Transport; PMID 22461740, 32198194)
- (ANGPTL8, ANGPTL4, ANGPTL3) -> Familial chylomicronemia due to inhibition of lipoprotein lipase activity (PMID 29100061, 25470695)
- Cholesterol => HDL (catalysed by LCAT; PMID 28766509)
- HDL => VLDL (catalysed by CETP; PMID 26247089, 23055695, 24426196)
- HDL => IDL (catalysed by CETP; PMID 26247089, 23055695, 24426196)
- VLDL => IDL (catalysed by LPL; PMID 26247089, 29100061)
- VLDL => HDL (catalysed by CETP; PMID 26247089, 23055695, 24426196)
- IDL -> LRP1 (dashed line; Transport; PMID 31676439)
- IDL => LDL (catalysed by LIPC; PMID 26247089, 24426196)
- IDL => HDL (catalysed by CETP; PMID 26247089, 23055695, 24426196)
- LDL -> LDLR (dashed line; Transport; PMID 31676439, 22461740)
- Lipoprotein => HDL (catalysed by APOA2:APOA4:APOA1:PLTP complex; PMID 30249788, 30333156, 28766509, 32120838, 31462513)

Gene products (18): ANGPTL8, ANGPTL4, APOA2, LRP1, APOA4, CETP, LIPC, APOA1, LCAT, LDLR, PLTP, GPIHBP1, LPL, ANGPTL3, APOC2, APOA5, SEL1L, LMF1

Small molecules: Chylomicron, Chylomicron remnant, VLDL, Cholesterol, HDL, LDL, Lipoprotein, IDL, Triglyceride, Phospholipid

Pathway name: Familial hyperlipidemia type 1
Homo sapiens pathway, WikiPathways WP5108
Classified as: familial hyperlipidemia; familial apolipoprotein C-II deficiency; hepatocyte; familial GPIHBP1 deficiency; familial lipoprotein lipase deficiency; familial chylomicronemia due to inhibition of lipoprotein lipase activity; familial chylomicronemia syndrome; familial lipase maturation factor 1 deficiency; disease pathway

Familial hyperlipidemias are classified according to the Fredrickson classification. Type 1 of this classification is linked to a decrease of LPL, either through mutations on the gene itself or because of other factors. LPL hydrolyzed triglycerides in chylomicrons and in very low-density lipoproteins. Type 1 familial hyperlipidemia shows an increase of chylomicrons. LPL normally hydrolizes these chylomicrons into chylomicron remnants. However, mutations in LPL have been shown to be the cause of the first form of type 1 hyperlipidemia. In tissue, LMF1 causes proper folding and assembly of LPL, which is stabalized by Sel1L. LPL is then transported to the endothelial cell surface of the capillary lumen, where it binds to GPIHBP1. APOC2 is essential for LPL activation, which is stabalized by APOA5. Studies have found another form of LPL activity, but with an increased amount of LPL inhibitors. These inhibitors are ANGPTL3,4 and 8. Which of these are inhibiting LPL depends on the tissue the LPL is in.

Diagram labels: Legend; Hepatocyte; Gene/protein; Metabolite
References:
- Rhainds D et al. (2004) The role of scavenger receptor class B type I (SR-BI) in lipid trafficking. defining the rules for lipid traders. Int J Biochem Cell Biol. PMID 14592533
- Burnett JR et al. (1993) Familial Lipoprotein Lipase Deficiency . PMID 20301485
- Boughanem H et al. (2020) Association between theAPOA2rs3813627 Single Nucleotide Polymorphism and HDL and APOA1 Levels Through BMI. Biomedicines. PMID 32120838
- Obinata H et al. (2019) Identification of ApoA4 as a sphingosine 1-phosphate chaperone in ApoM- and albumin-deficient mice. J Lipid Res. PMID 31462513
- Gaudet D et al. (2014) Targeting APOC3 in the familial chylomicronemia syndrome. N Engl J Med. PMID 25470695
- Geller AS et al. (2018) Genetic and secondary causes of severe HDL deficiency and cardiovascular disease. J Lipid Res. PMID 30333156
- Wolska A et al. (2017) Apolipoprotein C-II: New findings related to genetics, biochemistry, and role in triglyceride metabolism. Atherosclerosis. PMID 29100061
- Go GW et al. (2012) Low-density lipoprotein receptor (LDLR) family orchestrates cholesterol homeostasis. Yale J Biol Med. PMID 22461740
- Lucero D et al. (2020) Interleukin 10 promotes macrophage uptake of HDL and LDL by stimulating fluid-phase endocytosis. Biochim Biophys Acta Mol Cell Biol Lipids. PMID 31676439
- Huang A et al. (2018) Sexually Dimorphic Regulation of EET Synthesis and Metabolism: Roles of Estrogen. Front Pharmacol. PMID 30420806
- Liu M et al. (2019) N-terminal mutation of apoA-I and interaction with ABCA1 reveal mechanisms of nascent HDL biogenesis. J Lipid Res. PMID 30249788
- Goldberg AS et al. (2012) Cholesteryl ester transfer protein inhibitors for dyslipidemia: focus on dalcetrapib. Drug Des Devel Ther. PMID 23055695
- Feingold KR (2000) Introduction to Lipids and Lipoproteins . PMID 26247089
- Tosheska Trajkovska K et al. (2017) High-density lipoprotein metabolism and reverse cholesterol transport: strategies for raising HDL cholesterol. Anatol J Cardiol. PMID 28766509
- Chait A et al. (2020) Remnants of the Triglyceride-Rich Lipoproteins, Diabetes, and Cardiovascular Disease. Diabetes. PMID 32198194
- Ayhan H et al. (2017) SCARB1Gene Polymorphisms and HDL Subfractions in Coronary Artery Disease. In Vivo. PMID 28882953
- Todur SP et al. (2013) Association of CETP and LIPC Gene Polymorphisms with HDL and LDL Sub-fraction Levels in a Group of Indian Subjects: A Cross-Sectional Study. Indian J Clin Biochem. PMID 24426196